Candidate Homo sapiens genes, from OCR of the figure and alias matching: MLKL, RIPK3, BAX, GPX4
Candidate Mus musculus genes, from OCR of the figure and alias matching: Mlkl, Ripk3, Bax, Gpx4

Caption: Survival programs in normal and tumor cells. (A) Under physiological conditions, normal cells maintain stable levels of death-executing proteins while maintaining a constant balance of nutrients and trace elements, promoting cell survival. (B) To avoid death, tumor cells activate various mechanisms, such as decreasing the expression of proapoptotic and necroptotic genes while increasing antioxidant defense by increasing GSH synthesis and GPX4 levels. In this way, ROS are efficiently eliminated, avoiding the damage produced by the accumulation of iron due to low FPN levels. This death evasion program makes many types of cancer highly difficult to treat, as classical apoptosis induction therapies fail because the machinery for the execution of this pathway is not available. FPN, Ferroportin; TfR1, Transferrin Receptor 1; DMT1, Divalent Metal Transporter 1; Cys2, Cystine; Cys, Cysteine; LIP, Labile Iron Pool.
Paper: Pharmacological targets for the induction of ferroptosis: Focus on Neuroblastoma and Glioblastoma. Luciano Ferrada, et al. Front Oncol. 2022;12:858480. PMC9313589, F1
Pathway figure: Pharmacological targets for the induction of ferroptosis: Focus on Neuroblastoma and Glioblastoma
